A lipid-related gene of Danio rerio (LIPID MAPS Proteome Database).

Together, these records describe mpp5b, membrane protein, palmitoylated 5b (MAGUK p55 subfamily member 5) (Danio rerio).